Organism: Pseudomonas aeruginosa PAO1
Location: Cytoplasmic
General function: metabolic process
Specific function: oxidoreductase activity

Gene Ontology:
Function: oxidoreductase activity
Process: metabolic process

Protein: probable short-chain dehydrogenase (PA2554)